fliFGHIJK
Escherichia coli K-12 MG1655, RegulonDB 14.5

Location: 2013229-2019513, forward strand
Promoter sequences: the transcription start is the capital letter

Genes in order:
1. fliF (b1938): flagellar basal-body MS-ring and collar protein
2. fliG (b1939): flagellar motor switch protein FliG
3. fliH (b1940): flagellar biosynthesis protein FliH
4. fliI (b1941): flagellar export ATPase FliI
5. fliJ (b1942): flagellar biosynthesis protein FliJ
6. fliK (b1943): flagellar hook-length control protein

Transcription units:
- fliF, fliG, fliH, fliI, fliJ, fliK, from promoter fliFp1 (sigma70), start -83 from fliF, sequence acaaaaaaacgggtttattggcggatagaaaaaaacgaaagcacaaataatgggagcgtcAatttttcgagtttgctgacc; activated by FlhDC; repressed by CsgD, PdeL. Unrated evidence, PMID 31271063.
- fliF, fliG, fliH, fliI, fliJ, fliK, from promoter fliFp2 (sigma28), start -24 from fliF, sequence caatttttcgagtttgctgacccgggagtgagtcttgttccactttgccaataacgccgtCcataatcagccacgaggtgc. Unrated evidence, PMID 9226258, 31271063.
